Curated lipid reactions of one Homo sapiens enzyme (SwissLipids):

1. cholesterol + (9Z)-octadecenoyl-CoA => (9Z-octadecenoyl)-cholesterol + CoA (RHEA:41437)
2. cholesterol + hexadecanoyl-CoA => CoA + hexadecanoyl-cholesterol (RHEA:42793)
3. cholesterol + octadecanoyl-CoA => CoA + octadecanoyl-cholesterol (RHEA:42813)
4. (9Z,12Z)-octadecadienoyl-CoA + cholesterol => (9Z,12Z-octadecadienoyl)-cholesterol + CoA (RHEA:42797)
5. (5Z,8Z,11Z,14Z)-eicosatetraenoyl-CoA + cholesterol => (5Z,8Z,11Z,14Z-eicosatetraenoyl)-cholesterol + CoA (RHEA:42817)
6. (9Z)-hexadecenoyl-CoA + cholesterol => cholesteryl (9Z)-hexadecenoate + CoA (RHEA:64321)
7. (11Z)-octadecenoyl-CoA + cholesterol => cholesteryl (11Z)-octadecenoate + CoA (RHEA:64325)
8. (7Z)-octadecenoyl-CoA + cholesterol => cholesteryl (7Z)-octadecenoate + CoA (RHEA:64329)

Name of this entry: SOAT1 (Sterol O-acyltransferase 1, P35610), Homo sapiens.